benzoylcarbonyl-valyl-aspartyl-valyl-alanyl-aspartyl-fluoromethyl ketone
Mus musculus, Comparative Toxicogenomics Database, MeSH C427308

Interactions in context:
- benzoylcarbonyl-valyl-aspartyl-valyl-alanyl-aspartyl-fluoromethyl ketone inhibits the reaction [Cisplatin affects the localization of AIFM1 protein] (PMID 15983031)
- benzoylcarbonyl-valyl-aspartyl-valyl-alanyl-aspartyl-fluoromethyl ketone inhibits the reaction [GW 7845 results in increased cleavage of BID protein] (PMID 17400580)
